Reaction class: C1a-C3b:*-C6a:C5a-C3b; C5a-C3b:O5a-*:C1a+C6a-C3b+C6a
KEGG reaction class RC01185 (atom-type changes at the reaction centre, the different atoms and the matched atoms)

[Substrate-product pairs]
  Pyruvate / Acetylenedicarboxylate

[Reactions]
  Acetylenedicarboxylate + H2O <=> Pyruvate + CO2 (R00218)

[Pathways]
  Pyruvate metabolism (rn00620)
